EC 1.1.1.250: D-arabinitol 2-dehydrogenase

Other names: D-arabinitol 2-dehydrogenase (ribulose-forming)
Class: Oxidoreductases (EC 1.-.-.-) > Acting on the CH-OH group of donors (EC 1.1.-.-) > With NAD(+) or NADP(+) as acceptor (EC 1.1.1.-)
Reaction catalysed:
- D-arabinitol + NAD(+) = D-ribulose + NADH + H(+)
Rhea reactions: D-arabinitol + NAD(+) = D-ribulose + NADH + H(+) (RHEA:17389)
Pathways recorded on its proteins:
- Carbohydrate metabolism; D-arabinitol metabolism (3)

Swiss-Prot proteins (4 in 4 organisms):
- Ambrosiozyma monospora (Yeast) (Endomycopsis monosporus): ALX1 (Q70FD1)
- Candida albicans (strain WO-1) (Yeast): ARD1 (P43066)
- Candida tropicalis (Yeast): ARD (P50166)
- Scheffersomyces stipitis (strain ATCC 58785 / CBS 6054 / NBRC 10063 / NRRL Y-11545) (Yeast) (Pichia stipitis): ARDH (P50167)
